Organism: Escherichia coli (strain K12 / MC4100 / BW2952)

Sub-pathway: D-glyceraldehyde 3-phosphate and glycerone phosphate from D-tagatose 6-phosphate
Step 2 of 2: D-tagatose-1,6-bisphosphate aldolase subunit GatY, gene gatY (BWG_1882), UniProt C4ZSI0, EC 4.1.2.40
  D-tagatofuranose 1,6-bisphosphate = D-glyceraldehyde 3-phosphate + dihydroxyacetone phosphate [RHEA:22948]
  Cofactors: Zn(2+)
  Function: Catalytic subunit of the tagatose-1,6-bisphosphate aldolase GatYZ, which catalyzes the reversible aldol condensation of dihydroxyacetone phosphate (DHAP or glycerone-phosphate) with glyceraldehyde 3-phosphate (G3P) to produce tagatose 1,6-bisphosphate (TBP). Requires GatZ subunit for full activity and stability. Is involved in the catabolism of galactitol.
  Evidence for the pathway: by sequence model
Step 2 of 2: D-tagatose-1,6-bisphosphate aldolase subunit GatZ, gene gatZ (BWG_1881), UniProt C4ZSH9
  Function: Component of the tagatose-1,6-bisphosphate aldolase GatYZ that is required for full activity and stability of the Y subunit. Could have a chaperone-like function for the proper and stable folding of GatY. When expressed alone, GatZ does not show any aldolase activity. Is involved in the catabolism of galactitol.
  Evidence for the pathway: by sequence model
Step 2 of 2: D-tagatose-1,6-bisphosphate aldolase subunit KbaY, gene kbaY (BWG_2841), UniProt C4ZR47, EC 4.1.2.40
  D-tagatofuranose 1,6-bisphosphate = D-glyceraldehyde 3-phosphate + dihydroxyacetone phosphate [RHEA:22948]
  Cofactors: Zn(2+)
  Function: Catalytic subunit of the tagatose-1,6-bisphosphate aldolase KbaYZ, which catalyzes the reversible aldol condensation of dihydroxyacetone phosphate (DHAP or glycerone-phosphate) with glyceraldehyde 3-phosphate (G3P) to produce tagatose 1,6-bisphosphate (TBP). Requires KbaZ subunit for full activity and stability.
  Evidence for the pathway: by sequence model
Step 2 of 2: D-tagatose-1,6-bisphosphate aldolase subunit KbaZ, gene kbaZ (BWG_2838), UniProt C4ZR44
  Function: Component of the tagatose-1,6-bisphosphate aldolase KbaYZ that is required for full activity and stability of the Y subunit. Could have a chaperone-like function for the proper and stable folding of KbaY. When expressed alone, KbaZ does not show any aldolase activity.
  Evidence for the pathway: by sequence model

Pathway: D-tagatose 6-phosphate degradation (carbohydrate metabolism) in Escherichia coli (strain K12 / MC4100 / BW2952).
